Impacts of sulfate polysaccharide JCS1S2 on retinal neovascularization in oxygen-induced retinopathy rats
Impacts of sulfate polysaccharide JCS1S2 on retinal neovascularization in oxygen-induced retinopathy rats. Yang Bai, et al. Front Pharmacol. 2025;16(NA). PMC12014746, F4

TLR4/p-NF-κB/VEGF pathway

Candidate Homo sapiens genes, from OCR of the figure and alias matching: TLR4, VEGFB, VEGFA
